(3R)-hydroxytetradecanoyl-[ACP] (cpd43278) in ModelSEED biochemistry

Formed in:
- NADPH + H+ + 3-oxotetradecanoyl-acp <=> NADP + (3R)-hydroxytetradecanoyl-[ACP] (rxn51455)
Consumed in:
- UDP-N-acetylglucosamine + (3R)-hydroxytetradecanoyl-[ACP] <=> UDP-3-O-(beta-hydroxymyristoyl)-N-acetylglucosamine + ACP (rxn48869)
- UDP-3-O-(beta-hydroxymyristoyl)-D-glucosamine + (3R)-hydroxytetradecanoyl-[ACP] <=> H+ + UDP-2,3-bis(3-hydroxytetradecanoyl)glucosamine + ACP (rxn49166)
- (3R)-hydroxytetradecanoyl-[ACP] <=> H2O + (2E)-Tetradecenoyl-[acp] (rxn51456)